Kinetic measurements of one enzymatic reaction
Homo sapiens: alpha-amino-acid esterase (EC 3.1.1.43), BPHL (Q86WA6). Source: Nucleoside ester prodrug substrate specificity of liver carboxylesterase (PMID 16223870).
  forward direction; rate law Michaelis-Menten; recombinant; pH 7.4, 37 °C; kcat/Km(5'-L-Phenylalanyl-floxuridine) 5.372e+05 M^-1 s^-1, kcat 338.4 s^-1, concentration(unknown compound) 0.000103 mg/ml, concentration(5'-L-Phenylalanyl-floxuridine) 4e-05 to 0.006 M, Km(5'-L-Phenylalanyl-floxuridine) 0.00063 M
Sus scrofa: carboxylesterase (EC 3.1.1.1), Q29550. Source: Nucleoside ester prodrug substrate specificity of liver carboxylesterase (PMID 16223870).
  forward direction; tissue liver; pH 7.4, 37 °C; concentration(5'-L-Phenylalanyl-floxuridine) 7.8e-05 to 0.005 M, kcat/Km(5'-L-Phenylalanyl-floxuridine) 1355 M^-1 s^-1, Km(5'-L-Phenylalanyl-floxuridine) 0.00046 ± 5e-05 M, Vmax 3.033e-05 ± 8.333e-07 mol s^-1 g^-1, kcat 0.6233 ± 0.01833 s^-1, concentration(unknown compound) 0.044 mg/ml

Reaction: H2O + 5'-L-Phenylalanyl-floxuridine <-> L-Phenylalanine + 5-Fluorodeoxyuridine (SABIO-RK)